MNXR179336: FUMARYLACETOACETASE-RXN

Reaction: 4-fumarylacetoacetate = acetoacetate + fumarate
Not balanced or not checked.

The same reaction in each source database:
- ModelSEED rxn30672 (FUMARYLACETOACETASE-RXN; reac_335): Fumarylacetoacetate = Fumarate + Acetoacetate
